SLAMF8 (Homo sapiens): relations recorded in Comparative Toxicogenomics Database
Gene-to-gene relations here were derived automatically, often by joining two papers through a shared chemical. They need not mean that one gene acts on the other.

SLAMF8 has its expression controlled by TGFB1 [PMID 30165855].
SLAMF8 is affected by 1-chloro-2,4-dinitrobenzene [PMID 17374397]; 17beta-estradiol [PMID 30165855]; 4-(ethoxymethylene)-2-phenyloxazol-5-one [PMID 17374397]; all-trans-retinoic acid [PMID 33167477]; benzo[a]pyrene [PMID 20064835]; bisphenol A [PMID 31601247]; cadmium atom [PMID 24376830]; calcitriol [PMID 26485663]; diuron [PMID 35967413]; nickel atom [PMID 25583101]; nickel sulfate [PMID 16780908, 17374397]; sodium dichromate [PMID 17685462].